SynGO synapse annotation of Gabarap
Organism: Rattus norvegicus
Type: Gene Ontology causal activity model
Rationale: Figure 1: immunofluorescence and confocal microscopy of cultured hippocampal neurons showed GABARAP was localized to both somatodendritic and axonal compartments of neurons. Figure 2: similar imaging for GABARAP co-stained with synaptophysin (SYP) / GABAa receptor gamma2 subunit (GABRG2) / gephryn (GPHN), showed that overlap between GABARAP and SYP ("synaptic GABARAP"). Figure 4: immunogold labeling of GABARAP in dendrites and axons showed localization to postsynaptic cytoplasm, dendrites, axons (but not presynaptic terminals). Additional immunoperoxidase labeling of GPHN showed presence in the same postsynapse, but no co-localization (GPHN at the membrane facing the synaptic cleft, GABARAP in at various distances of GPHN seemingly at intracellular membrane structures). Figure 5: immunogold labeling of GABARAP at neuronal somata showed localization to the Golgi apparatus and endoplasmic reticulum. Figure 7c: immunofluorescence and confocal microscopy imaging for GABARAP co-stained with NSF showed strong overlap throughout the dendrite. Furthermore, GST IP+WB showed that GABARAP and NSF interact (Figure 6). Figure 8. immunogold labeling of GABARAP and immunoperoxidase labeling of NSF showed co-localization at the edge of the Golgi apparatus and at postsynaptic cisternae. "Such postsynaptic cisternae have been shown to contain many components of the protein synthetic machinery (Gardiol et al., 1999) or alternatively may be part of postsynaptic tubulovesicular endosomes". Experimental description: result text: "we examined the distribution of GABARAP-IR in ventral horn of rat cervical spinal cord and in the hippocampus of adult rat using electron microscopy" antibody: "For the detection of GABARAP, Vibratome sections were incubated for 12 h (4°C) in the anti-GABARAP rabbit polyclonal antibody (3411P and 2627)"

Annotated activities:
1. activity of Gabarap [PMID 11461150]
   occurs in: postsynaptic specialization, intracellular component (part of GABA-ergic synapse (part of hippocampal formation)) [PMID 11461150]

Gene products: Gabarap